alpha-D-glucosamine (cpd23468) in ModelSEED biochemistry

formula C6H14NO5, charge 1, mass 179.0; SMILES [NH3+][C@@H]1[C@@H](O)[C@H](O)[C@@H](CO)O[C@@H]1O; InChIKey MSWZFWKMSRAUBD-UKFBFLRUSA-O

MetaCyc CPD-12538

Formed in:
- H2O [inside] + ATP [inside] + alpha-D-glucosamine [outside] => ADP [inside] + Phosphate [inside] + H+ [inside] + alpha-D-glucosamine [inside] (rxn18397, EC 3.6.3.17)
Consumed in:
- Acceptor + alpha-D-glucosamine + N(delta)-hydroxy-N(omega)-methyl-N(omega)-nitroso-L-citrulline <=> L-Glutamine + H+ + Zanosar + Donor-H2 (rxn59439)